MNXR191754: reaction in the MetaNetX namespace

Reaction: NADH + H(+) + cathinone = cathine + NAD(+)
Mass and charge balanced.
Compounds:
- NADH (MNXM10; chebi:57945), C21H27N7O14P2, charge -2, SMILES NC(=O)C1=CN([C@@H]2O[C@H](COP(=O)([O-])OP(=O)([O-])OC[C@H]3O[C@@H](N4C=NC5=C4N=CN=C5N)[C@H](O)[C@@H]3O)[C@@H](O)[C@H]2O)C=CC1
- H(+) (MNXM1; mnx:PROTON), H, charge 1, SMILES [H+]
- cathinone (MNXM3559; chebi:4110), C9H11NO, charge 0, SMILES C[C@H](N)C(=O)C1=CC=CC=C1
- cathine (MNXM5856; chebi:4109), C9H13NO, charge 0, SMILES C[C@H](N)[C@@H](O)C1=CC=CC=C1
- NAD(+) (MNXM8; chebi:57540), C21H26N7O14P2, charge -1, SMILES NC(=O)C1=CC=C[N+]([C@@H]2O[C@H](COP(=O)([O-])OP(=O)([O-])OC[C@H]3O[C@@H](N4C=NC5=C4N=CN=C5N)[C@H](O)[C@@H]3O)[C@@H](O)[C@H]2O)=C1
EC numbers: 1.1.1

The same reaction in each source database:
- MetaCyc RXN-9340: (1S,2S)-norpseudoephedrine + NAD+ <= (S)-cathinone + NADH + H+
